Methanogenesis from acetate in Methanococcoides burtonii (strain DSM 6242 / NBRC 107633 / OCM 468 / ACE-M)

Class: One-carbon metabolism

Member: Acetyl-CoA decarbonylase/synthase complex subunit alpha, gene cdhA (Mbur_0858), UniProt Q12XL7, EC 1.2.7.4
  CO + 2 oxidized [2Fe-2S]-[ferredoxin] + H2O = 2 reduced [2Fe-2S]-[ferredoxin] + CO2 + 2 H(+) [RHEA:21040]
  Cofactors: [4Fe-4S] cluster, [Ni-4Fe-4S] cluster
  Evidence for the pathway: by sequence model
Member: Acetyl-CoA decarbonylase/synthase complex subunit epsilon, gene cdhB (Mbur_0859), UniProt Q12XL6
  Function: Part of a complex that catalyzes the reversible cleavage of acetyl-CoA, allowing growth on acetate as sole source of carbon and energy. The alpha-epsilon subcomponent functions as a carbon monoxide dehydrogenase. The precise role of the epsilon subunit is unclear; it may have a stabilizing role within the alpha(2)epsilon(2) component and/or be involved in electron transfer to FAD during a potential FAD-mediated CO oxidation.
  Evidence for the pathway: by sequence model
